Glycerolipid metabolism (pathway)

ModelSEED model template for mycobacteria. Each reaction is followed by the functional roles that bring it into a model.

NAD + Glycerol <=> NADH + H+ + D-Glyceraldehyde (rxn00763; conditional)
  requires: Alcohol dehydrogenase (EC 1.1.1.1) OR aldehyde reductase (EC 1.1.1.21) OR glycerol dehydrogenase (NADP+) (EC 1.1.1.72)
ATP + Glycerol <=> ADP + H+ + Glycerol-3-phosphate (rxn00615; conditional)
  requires: Glycerol kinase (EC 2.7.1.30)
H2O + Glycerol-3-phosphate <=> Phosphate + Glycerol (rxn00610; conditional)
NAD + Glycerol <=> NADH + H+ + Glycerone (rxn00762; conditional)
  requires: Glycerol dehydrogenase (EC 1.1.1.6) OR glycerol dehydrogenase (EC 1.1.1.6)
NADP + Glycerol <=> NADPH + H+ + Glycerone (rxn00764; conditional)
  requires: glycerol 2-dehydrogenase (NADP+) (EC 1.1.1.156)
NADP + Glycerol <=> NADPH + H+ + D-Glyceraldehyde (rxn00765; conditional)
  requires: alcohol dehydrogenase (NADP+) (EC 1.1.1.2) OR aldehyde reductase (EC 1.1.1.21) OR glycerol dehydrogenase (NADP+) (EC 1.1.1.72)
Glycerol => H2O + 3-Hydroxypropanal (rxn00768; conditional)
  requires: Glycerol dehydratase medium subunit (EC 4.2.1.30) OR Glycerol dehydratase large subunit (EC 4.2.1.30) OR Glycerol dehydratase small subunit (EC 4.2.1.30)
NAD + 1,3-Propanediol <=> NADH + H+ + 3-Hydroxypropanal (rxn02235; conditional)
  requires: 1,3-propanediol dehydrogenase (EC 1.1.1.202)
H2O + Glyceride <=> Carboxylic acid + Glycerol (rxn00983; conditional)
H2O + NAD + D-Glyceraldehyde => NADH + 2 H+ + Glycerate (rxn01286; conditional)
  requires: Aldehyde dehydrogenase (EC 1.2.1.3)
ATP + H+ + Glyceride <=> ADP + 1-Acyl-sn-glycerol 3-phosphate (rxn01992; conditional)
  requires: acylglycerol kinase (EC 2.7.1.94)
UDP-glucose + Glcbeta1->3acyl2Gro <=> UDP + H+ + Diglucosyl-diacylglycerol (rxn06671; conditional)
H2O + Triglyceride <=> Fatty acid + 1,2-Diacyl-sn-glycerol (rxn15315; gapfilling)
Galactosylglycerol + 2 Fatty acid <=> 2 H2O + MGDG (rxn15470; gapfilling)
CMP-N-acetylneuraminate + MGDG <=> CMP + H+ + 1,2-Diacyl-3-[3-(alpha-D-N-acetylneuraminyl)-beta-D-galactosyl]-sn- glycerol (rxn06388; conditional)
H2O + 2,3-Di-O-acyl-1-O-(6-O-alpha-D-galactosyl-beta-D-galactosyl)-D- glycerol => beta D-Galactose + MGDG (rxn15468; gapfilling)
UDP-galactose + MGDG <=> UDP + H+ + DGDG (rxn06700; conditional)
H2O + DGDG <=> Galactose + MGDG (rxn11609; conditional)
2 MGDG <=> Galbeta1->3acyl1Gro + acyl1->6Galbeta1->3acyl2Gro (rxn06704; conditional)
H2O + 2,3-Di-O-acyl-1-O-(6-O-alpha-D-galactosyl-beta-D-galactosyl)-D- glycerol => alpha-D-Galactose + MGDG (rxn15469; gapfilling)